lanosterol + NADPH + H(+) = 24,25-dihydrolanosterol + NADP(+)
Rhea reaction RHEA:33919

Left side:
- lanosterol: CHEBI:16521; formula C30H50O, charge 0; SMILES CC(C)=CCC[C@@H](C)[C@H]1CC[C@@]2(C)C3=C(CC[C@]12C)[C@@]1(C)CC[C@H](O)C(C)(C)[C@@H]1CC3
- NADPH [NADPH(4−)]: CHEBI:57783; formula C21H26N7O17P3, charge -4; SMILES NC(=O)C1=CN([C@@H]2O[C@H](COP(=O)([O-])OP(=O)([O-])OC[C@H]3O[C@@H](n4cnc5c(N)ncnc54)[C@H](OP(=O)([O-])[O-])[C@@H]3O)[C@@H](O)[C@H]2O)C=CC1
- H(+) [hydron]: CHEBI:15378; formula H, charge 1; SMILES [H+]
Right side:
- 24,25-dihydrolanosterol: CHEBI:28113; formula C30H52O, charge 0; SMILES CC(C)CCC[C@@H](C)[C@H]1CC[C@@]2(C)C3=C(CC[C@]12C)[C@@]1(C)CC[C@H](O)C(C)(C)[C@@H]1CC3
- NADP(+) [NADP(3−)]: CHEBI:58349; formula C21H25N7O17P3, charge -3; SMILES NC(=O)c1ccc[n+]([C@@H]2O[C@H](COP(=O)([O-])OP(=O)([O-])OC[C@H]3O[C@@H](n4cnc5c(N)ncnc54)[C@H](OP(=O)([O-])[O-])[C@@H]3O)[C@@H](O)[C@H]2O)c1
Reaction SMILES (left to right): [H][C@@]12CCC3=C(CC[C@@]4(C)[C@@]3(C)CC[C@]4([H])[C@H](C)CCC=C(C)C)[C@@]1(C)CC[C@H](O)C2(C)C.NC(=O)C1=CN([C@@H]2O[C@H](COP(=O)([O-])OP(=O)([O-])OC[C@H]3O[C@@H](N4C=NC5=C4N=CN=C5N)[C@H](OP(=O)([O-])[O-])[C@@H]3O)[C@@H](O)[C@H]2O)C=CC1.[H+]>>[H][C@@]12CCC3=C(CC[C@@]4(C)[C@@]3(C)CC[C@]4([H])[C@H](C)CCCC(C)C)[C@@]1(C)CC[C@H](O)C2(C)C.NC(=O)C1=CC=C[N+]([C@@H]2O[C@H](COP(=O)([O-])OP(=O)([O-])OC[C@H]3O[C@@H](N4C=NC5=C4N=CN=C5N)[C@H](OP(=O)([O-])[O-])[C@@H]3O)[C@@H](O)[C@H]2O)=C1
Status: approved, chemically balanced.
Cross-references: Reactome R-HSA-9755937.3; KEGG R03689

Enzymes curated in Swiss-Prot (5 proteins, 5 organisms):
- Homo sapiens (Human): DHCR24, Delta(24)-sterol reductase (Q15392; physiological direction left-to-right; experimental; PMID:22178193)
- Caenorhabditis elegans: dhcr-24, Delta(24)-sterol reductase homolog dhcr-24 (O17397; physiological direction left-to-right; by similarity)
- Macaca fascicularis (Crab-eating macaque) (Cynomolgus monkey): DHCR24, Delta(24)-sterol reductase (Q60HC5; physiological direction left-to-right; by similarity)
- Mus musculus (Mouse): Dhcr24, Delta(24)-sterol reductase (Q8VCH6; physiological direction left-to-right; by similarity)
- Rattus norvegicus (Rat): Dhcr24, Delta(24)-sterol reductase (Q5BQE6; physiological direction left-to-right; by similarity)

Literature: PMID:23583456, PMID:9291139
